Regulog: NagQ - Burkholderia
Species: Burkholderia
Database: RegPrecise 3
Biological process: N-acetylglucosamine utilization
Effector: N-acetylglucosamine
Regulator family: GntR/Others
Regulator type: Transcription factor
Regulation mode: repressor
Genomes: Burkholderia mallei ATCC 23344 (5 genes); Burkholderia xenovorans LB400 (5 genes); Burkholderia vietnamiensis G4 (5 genes); Burkholderia pseudomallei K96243 (5 genes); Burkholderia cepacia AMMD (5 genes); Burkholderia phymatum STM815 (5 genes); Burkholderia sp. 383 (5 genes)
Most common sites: TGGTATTATGGTGGTTAT, TGGTATTATTTTGGTTAT, TGGTATTATGTTGGTTAT

Regulated gene orthologs, most conserved first:
- nagQ (Ttranscriptional regulator of N-Acetylglucosamine utilization, GntR family): 7 of 7 genomes (BMA3168, Bxe_A4156, Bcep1808_2929, BPSL0495, Bamb_2885, Bphy_0292, Bcep18194_A6155)
- nagA (N-acetylglucosamine-6-phosphate deacetylase (EC 3.5.1.25)): 7 of 7 genomes (BMA3168.1, Bxe_A4155, Bcep1808_2928, BPSL0496, Bamb_2884, Bphy_0293, Bcep18194_A6154)
- nagB2 (Glucosamine-6-phosphate deaminase [isomerizing], alternative (EC 3.5.99.6)): 7 of 7 genomes (BMA3170, Bxe_A4154, Bcep1808_2927, BPSL0497, Bamb_2883, Bphy_0294, Bcep18194_A6153)
- ptsI (PTS system, glucose-specific IIA component (EC 2.7.1.69) / Phosphocarrier protein of PTS system / Phosphoenolpyruvate-protein phosphotransferase of PTS system (EC 2.7.3.9)): 7 of 7 genomes (BMA3171, Bxe_A4153, Bcep1808_2926, BPSL0498, Bamb_2882, Bphy_0295, Bcep18194_A6152)
- nagE (PTS system, N-acetylglucosamine-specific IIA component (EC 2.7.1.69) / PTS system, N-acetylglucosamine-specific IIB component (EC 2.7.1.69) / PTS system, N-acetylglucosamine-specific IIC component (EC 2.7.1.69)): 7 of 7 genomes (BMA3172, Bxe_A4152, Bcep1808_2925, BPSL0499, Bamb_2881, Bphy_0296, Bcep18194_A6151)
